COMTD1 (catechol-O-methyltransferase domain containing 1)
Signalling relations curated in SPIKE. Organism: Homo sapiens.

- Upstream: MYC activates (+) COMTD1 by transcription regulation. MYC putative target genes [Zeller 2006, PMID 17093053]